Reaction catalysed:
- 2-hydroxy-7-methoxy-5-methyl-1-naphthoate + ATP + CoA = 2-hydroxy-7-methoxy-5-methyl-1-naphthoyl-CoA + AMP + diphosphate
Rhea reactions: 2-hydroxy-7-methoxy-5-methyl-1-naphthoate + ATP + CoA = 2-hydroxy-7-methoxy-5-methyl-1-naphthoyl-CoA + AMP + diphosphate (RHEA:41644)
Pathways recorded on its proteins:
- Antibiotic biosynthesis (1)

Swiss-Prot proteins (1 in 1 organisms):
- Streptomyces carzinostaticus: ncsB2 (Q84HC5)

This is EC 6.2.1.43, 2-hydroxy-7-methoxy-5-methyl-1-naphthoate--CoA ligase.
Class: Ligases (EC 6.-.-.-) > Forming carbon-sulfur bonds (EC 6.2.-.-) > Acid--thiol ligases (EC 6.2.1.-)
Comments:
- The enzyme from the bacterium Streptomyces carzinostaticus is involved in the attachment of the 2-hydroxy-7-methoxy-5-methyl-1-naphthoate moiety of the antibiotic neocarzinostatin.
- In vitro the enzyme also catalyzes the activation of other 1-naphthoic acid analogs, e.g. 2-hydroxy-5-methyl-1-naphthoate or 2,7-dihydroxy-5-methyl-1-naphthoate.
